Automatic matches of the figure's words to Homo sapiens gene names (unchecked): GPAT2, GPAT3, GPAT4, LPA, AGPAT1, AGPAT2, AGPAT3, AGPAT4, AGPAT5, DGAT1, DGAT2, MGAT1, MGAT2, MGAT3, MAG

Caption: The synthesis of triacylglycerol (TAG). The glycerol phosphate pathway and the monoacylglycerol pathway are surrounded by dotted lines. MAG, monoacylglycerol; MGAT, monoacylglycerol acyltransferase; DHAP, dihydroxyacetone phosphate; DHAPT, dihydroxyacetone phosphate acyltransferase; DHAP-OR, dihydroxyacetone phosphate oxido-reductase; G3P, glycerol-3-phosphate; LPA, 1-acyl-G3P; PA, 1, 2-diacyl-G3P; DAG, diacylglycerol; GPAT, acyl-CoA:glycerol-sn-3-phosphate acyltransferase; DGAT, diacylglycerol acyltransferase; Lipin, phosphatidic acid phosphatase.
Paper: Transcriptional Regulation of Acyl-CoA:Glycerol-sn-3-Phosphate Acyltransferases. Ken Karasawa, et al. Int J Mol Sci. 2019 Feb;20(4):964. PMC6412627, Figure 1
Pathway figure: Synthesis of triacylglycerol (TAG)
